Candidate Homo sapiens genes, from OCR of the figure and alias matching: BCR, PDC, ICOS

Caption: A new pathway for memory B-cell activation in systemic lupus erythematosus (SLE). Multiple amplification pathways (shown in gray) are activated in SLE. Doreau et al. describe a novel NF-κB-dependent pathway (shown in blue) by which circulating cytokines released from inflamed organs induce differentiation of memory B cells to plasma cells thus perpetuating the autoimmune response. IFN-α, interferon-α; IL, interleukin; mDC, myeloid dendritic cell; pDCs, plasmacytoid dendritic cells; TLRs, toll-like receptors.
Paper: Systemic lupus erythematosus. Anne Davidson, et al. Immunol Cell Biol. 2009 Oct;87(7):512-513. PMC4543283, Figure 1
Pathway figure: New pathway for memory B-cell activation in systemic lupus erythematosus (SLE)
